Cytochrome c oxidase (COX) deficiency
KEGG disease H01368
Also called: Mitochondrial complex IV deficiency (MT-C4D)
Category: Inherited metabolic disorder, Mitochondrial disease

Cytochrome c oxidase (COX) deficiency is a mitochondrial disease that is caused by the lack of the COX. Cytochrome c oxidase (COX) is the terminal enzyme of the mitochondrial respiratory chain (complex IV). Since COX is encoded by nuclear and mitochondrial genes, COX deficiency can be inherited in either an autosomal recessive or a maternal pattern. Patients can present with a number of different clinical phenotypes, including Leigh syndrome, Fatal infantile cardioencephalomyopathy, and Leber hereditary optic neuropathy.

Genes
- (MC4DN1) SURF1 (SURF1 cytochrome c oxidase assembly factor)
- (MC4DN2) SCO2 (synthesis of cytochrome C oxidase 2)
- (MC4DN3) COX10 (cytochrome c oxidase assembly factor heme A:farnesyltransferase COX10)
- (MC4DN4) SCO1 (synthesis of cytochrome C oxidase 1)
- (MC4DN5) LRPPRC (leucine rich pentatricopeptide repeat containing)
- (MC4DN6) COX15 (cytochrome c oxidase assembly factor COX15)
- (MC4DN7) COX6B1 (cytochrome c oxidase subunit 6B1)
- (MC4DN8) TACO1 (translational activator of cytochrome c oxidase I)
- (MC4DN9) COA5 (cytochrome c oxidase assembly factor 5)
- (MC4DN10) COX14 (cytochrome c oxidase assembly factor COX14)
- (MC4DN11) COX20 (cytochrome c oxidase assembly factor COX20)
- (MC4DN12) PET100 (PET100 cytochrome c oxidase chaperone)
- (MC4DN13) COA6 (cytochrome c oxidase assembly factor 6)
- (MC4DN14) COA3 (cytochrome c oxidase assembly factor 3)
- (MC4DN15) COX8A (cytochrome c oxidase subunit 8A)
- (MC4DN16) COX4I1 (cytochrome c oxidase subunit 4I1)
- (MC4DN17) COA8 (cytochrome c oxidase assembly factor 8)
- (MC4DN18) COX6A2 (cytochrome c oxidase subunit 6A2)
- (MC4DN19) PET117 (PET117 cytochrome c oxidase chaperone)
- (MC4DN20) COX5A (cytochrome c oxidase subunit 5A)
- (MC4DN21) NDUFA4 (cytochrome c oxidase associated subunit FA4)
- (MC4DN22) COX16 (cytochrome c oxidase assembly factor COX16)
- (MC4DN23) COX11 (cytochrome c oxidase copper chaperone COX11)
- (COXPD44) FASTKD2 (FAST kinase domains 2)
- (MT-C4D) COX1 (cytochrome c oxidase subunit I)
- (MT-C4D) COX2 (cytochrome c oxidase subunit II)
- (MT-C4D) COX3 (cytochrome c oxidase subunit III)

Pathways
- Thermogenesis (hsa04714)
- Oxidative phosphorylation (hsa00190)
- Porphyrin metabolism (hsa00860)
- Cardiac muscle contraction (hsa04260)

Networks
- Thermogenesis (nt06529)

Parent group
- Mitochondrial disease

Subgroups
- Fatal infantile cardioencephalomyopathy (CEMCOX)
- Leigh syndrome, French-Canadian type (LSFC)

Classification
- Human diseases in ICD-11 classification > 05 Endocrine, nutritional or metabolic diseases > Metabolic disorders > Inborn errors of metabolism > 5C53  Inborn errors of energy metabolism
- Pathway-based classification of diseases > Cellular process > nt06529  Thermogenesis

Cross-references
- ICD-11: 5C53.2Y
- MeSH: D030401
- OMIM: 604377 619046 619048 220110 220111 615119 619051 619052 616500 619053 619054 619055 616501 619058 619059 619060 619061 619062 619063 619064 619065 618855 619355 620275

References
- Shoubridge EA. Cytochrome c oxidase deficiency. Am J Med Genet 106:46-52 (2001) doi:10.1002/ajmg.1378
- Zhu Z et al. SURF1, encoding a factor involved in the biogenesis of cytochrome c oxidase, is mutated in Leigh syndrome. Nat Genet 20:337-43 (1998) PMID:9843204 [SURF1]
- Papadopoulou LC et al. Fatal infantile cardioencephalomyopathy with COX deficiency and mutations in SCO2, a COX assembly gene. Nat Genet 23:333-7 (1999) PMID:10545952 [SCO2]
- Valnot I et al. A mutation in the human heme A:farnesyltransferase gene (COX10 ) causes cytochrome c oxidase deficiency. Hum Mol Genet 9:1245-9 (2000) PMID:10767350 [COX10]
- Valnot I et al. Mutations of the SCO1 gene in mitochondrial cytochrome c oxidase deficiency with neonatal-onset hepatic failure and encephalopathy. Am J Hum Genet 67:1104-9 (2000) PMID:11013136 [SCO1]
- Mootha VK et al. Identification of a gene causing human cytochrome c oxidase deficiency by integrative genomics. Proc Natl Acad Sci U S A 100:605-10 (2003) PMID:12529507 [LRPPRC]
- Alfadhel M et al. Infantile cardioencephalopathy due to a COX15 gene defect: report and review. Am J Med Genet A 155A:840-4 (2011) PMID:21412973 [COX15]
- Massa V et al. Severe infantile encephalomyopathy caused by a mutation in COX6B1, a nucleus-encoded subunit of cytochrome c oxidase. Am J Hum Genet 82:1281-9 (2008) PMID:18499082 [COX6B1]
- Weraarpachai W et al. Mutation in TACO1, encoding a translational activator of COX I, results in cytochrome c oxidase deficiency and late-onset Leigh syndrome. Nat Genet 41:833-7 (2009) PMID:19503089 [TACO1]
- Huigsloot M et al. A mutation in C2orf64 causes impaired cytochrome c oxidase assembly and mitochondrial cardiomyopathy. Am J Hum Genet 88:488-93 (2011) PMID:21457908 [COA5]
- Weraarpachai W et al. Mutations in C12orf62, a factor that couples COX I synthesis with cytochrome c oxidase assembly, cause fatal neonatal lactic acidosis. Am J Hum Genet 90:142-51 (2012) PMID:22243966 [COX14]
- Szklarczyk R et al. A mutation in the FAM36A gene, the human ortholog of COX20, impairs cytochrome c oxidase assembly and is associated with ataxia and muscle hypotonia. Hum Mol Genet 22:656-67 (2013) PMID:23125284 [COX20]
- Lim SC et al. A founder mutation in PET100 causes isolated complex IV deficiency in Lebanese individuals with Leigh syndrome. Am J Hum Genet 94:209-22 (2014) PMID:24462369 [PET100]
- Baertling F et al. Mutations in COA6 cause cytochrome c oxidase deficiency and neonatal hypertrophic cardiomyopathy. Hum Mutat 36:34-8 (2015) PMID:25339201 [COA6]
- Ostergaard E et al. Mutations in COA3 cause isolated complex IV deficiency associated with neuropathy, exercise intolerance, obesity, and short stature. J Med Genet 52:203-7 (2015) PMID:25604084 [COA3]
- Hallmann K et al. Loss of the smallest subunit of cytochrome c oxidase, COX8A, causes Leigh-like syndrome and epilepsy. Brain 139:338-45 (2016) PMID:26685157 [COX8A]
- Abu-Libdeh B et al. Mutation in the COX4I1 gene is associated with short stature, poor weight gain and increased chromosomal breaks, simulating Fanconi anemia. Eur J Hum Genet 25:1142-1146 (2017) PMID:28766551 [COX4I1]
- Melchionda L et al. Mutations in APOPT1, encoding a mitochondrial protein, cause cavitating leukoencephalopathy with cytochrome c oxidase deficiency. Am J Hum Genet 95:315-25 (2014) PMID:25175347 [COA8]
- Inoue M et al. COX6A2 variants cause a muscle-specific cytochrome c oxidase deficiency. Ann Neurol 86:193-202 (2019) PMID:31155743 [COX6A2]
- Renkema GH et al. Mutated PET117 causes complex IV deficiency and is associated with neurodevelopmental regression and medulla oblongata lesions. Hum Genet 136:759-769 (2017) PMID:28386624 [PET117]
- Baertling F et al. Mutation in mitochondrial complex IV subunit COX5A causes pulmonary arterial hypertension, lactic acidemia, and failure to thrive. Hum Mutat 38:692-703 (2017) PMID:28247525 [COX5A]
- Pitceathly RD et al. NDUFA4 mutations underlie dysfunction of a cytochrome c oxidase subunit linked to human neurological disease. Cell Rep 3:1795-805 (2013) PMID:23746447 [NDUFA4]
- Wintjes LTM et al. A novel variant in COX16 causes cytochrome c oxidase deficiency, severe fatal neonatal lactic acidosis, encephalopathy, cardiomyopathy, and liver dysfunction. Hum Mutat 42:135-141 (2021) PMID:33169484 [COX16]
- Rius R et al. Biallelic pathogenic variants in COX11 are associated with an infantile-onset mitochondrial encephalopathy. Hum Mutat 43:1970-1978 (2022) PMID:36030551 [COX11]
- Ghezzi D et al. FASTKD2 nonsense mutation in an infantile mitochondrial encephalomyopathy associated with cytochrome c oxidase deficiency. Am J Hum Genet 83:415-23 (2008) PMID:18771761 [FASTKD2]
- Bruno C et al. A stop-codon mutation in the human mtDNA cytochrome c oxidase I gene disrupts the functional structure of complex IV. Am J Hum Genet 65:611-20 (1999) PMID:10441567 [COX1]
- Clark KM et al. An mtDNA mutation in the initiation codon of the cytochrome C oxidase subunit II gene results in lower levels of the protein and a mitochondrial encephalomyopathy. Am J Hum Genet 64:1330-9 (1999) PMID:10205264 [COX2]
- Keightley JA et al. A microdeletion in cytochrome c oxidase (COX) subunit III associated with COX deficiency and recurrent myoglobinuria. Nat Genet 12:410-6 (1996) PMID:8630495 [COX3]
